Pathway figure: Global map metabolism in AGAu Candida strains
Paper: Integrative functional analysis uncovers metabolic differences between Candida species. Neelu Begum, et al. Commun Biol. 2022;5:1013. PMC9512779, F4
Possible Homo sapiens genes, matched automatically to the figure's text: NAGLU, SCN7A, NBAS, GAD1, GAD2, SULT1A3, CHKA, FASTK, FOXD3-AS1

Caption: Enriched pathways observed in functional annotation and further validated by metabolomics with key metabolites markedly significant. The boxplots indicate metabolomics of individual metabolites in corresponding pathway (Wilcoxon rank-sum test, P value < 0.05, median middle line IQR and whiskers 1.5× IQR). *Colour in pathway red identify significant metabolites, blue indicate significant pathway enrichment and green denotes validation with gene expression.
